ints7 (ZFIN:ZDB-GENE-021220-6)
GO-CAM causal activity model. Organism: Danio rerio.

Annotated activities:
- ints7 acts causally upstream of or within lens development in camera-type eye [mutant phenotype: PMID 15716491]